Organism: Homo sapiens

Subunits:
B-cell lymphoma 6 protein (BCL6, UniProt P41182). Transcriptional repressor mainly required for germinal center (GC) formation and antibody affinity maturation which has different mechanisms of action specific to the lineage and biological functions. Forms complexes with different corepressors and histone deacetylases to repress the transcriptional expression of different subsets of target genes. Represses its target genes by binding directly to the DNA sequence 5'-TTCCTAGAA-3' (BCL6-binding site) or indirectly by repressing the transcriptional activity of transcription factors. In GC B-cells, represses genes that function in differentiation, inflammation, apoptosis and cell cycle control, also autoregulates its transcriptional expression and up-regulates, indirectly, the expression of some genes important for GC reactions, such as AICDA, through the repression of microRNAs expression, like miR155. An important function is to allow GC B-cells to proliferate very rapidly in response to T-cell dependent antigens and tolerate the physiological DNA breaks required for immunglobulin class switch recombination and somatic hypermutation without inducing a p53/TP53-dependent apoptotic response. In follicular helper CD4(+) T-cells (T(FH) cells), promotes the expression of T(FH)-related genes but inhibits the differentiation of T(H)1, T(H)2 and T(H)17 cells. Also required for the establishment and maintenance of immunological memory for both T- and B-cells. Suppresses macrophage proliferation through competition with STAT5 for STAT-binding motifs binding on certain target genes, such as CCL2 and CCND2. In response to genotoxic stress, controls cell cycle arrest in GC B-cells in both p53/TP53-dependedent and -independent manners. Besides, also controls neurogenesis through the alteration of the composition of NOTCH-dependent transcriptional complexes at selective NOTCH targets, such as HES5, including the recruitment of the deacetylase SIRT1 and resulting in an epigenetic silencing leading to neuronal differentiation.
Histone deacetylase 4 (HDAC4, UniProt P56524), EC 3.5.1.98. Responsible for the deacetylation of lysine residues on the N-terminal part of the core histones (H2A, H2B, H3 and H4). Histone deacetylation gives a tag for epigenetic repression and plays an important role in transcriptional regulation, cell cycle progression and developmental events. Histone deacetylases act via the formation of large multiprotein complexes. Involved in muscle maturation via its interaction with the myocyte enhancer factors such as MEF2A, MEF2C and MEF2D

Enzyme or complex: BCL6-HDAC4 complex